Pathway: LPS lipid A biosynthesis
Organism: Chlorobium luteolum (strain DSM 273 / BCRC 81028 / 2530) (Pelodictyon luteolum)

Class: Bacterial outer membrane biogenesis

Member: UDP-3-O-acylglucosamine N-acyltransferase, gene lpxD (Plut_1340), UniProt Q3B382, EC 2.3.1.191
  a UDP-3-O-[(3R)-3-hydroxyacyl]-alpha-D-glucosamine + a (3R)-hydroxyacyl-[ACP] = a UDP-2-N,3-O-bis[(3R)-3-hydroxyacyl]-alpha-D-glucosamine + holo-[ACP] + H(+) [RHEA:53836]
  Function: Catalyzes the N-acylation of UDP-3-O-acylglucosamine using 3-hydroxyacyl-ACP as the acyl donor. Is involved in the biosynthesis of lipid A, a phosphorylated glycolipid that anchors the lipopolysaccharide to the outer membrane of the cell.
  Evidence for the pathway: by sequence model
